Pathophysiology and Therapeutics of Thoracic Aortic Aneurysm in Marfan Syndrome
Pathophysiology and Therapeutics of Thoracic Aortic Aneurysm in Marfan Syndrome. Keiichi Asano, et al. Biomolecules. 2022 Jan;12(1):128. PMC8773516, F2

TGFβ latent complex, activation, and signaling. TGFβ is produced in the small latent complex that binds intracellularly with a latent TGFβ-binding protein to form the large latent complex, which associates extracellularly with fibrillin-1 microfibrils. After integrin/protease-mediated activation and release, TGFβ signals through receptor-mediated activation of the canonical Smad2/3 pathway.

Automatic matches of the figure's words to Homo sapiens gene names (unchecked): LAP, TGFBR2, TGFBR1, SMAD4, SMAD2, SMAD3
Automatic matches of the figure's words to Mus musculus gene names (unchecked): Tgfbr2, Tgfbr1, Smad4, Smad2, Smad3
